FruR regulon
Streptococcus pyogenes M1 GAS, RegPrecise 3

Biological process: Fructose utilization
Effector: Fructose-6-phosphate
Regulator family: DeoR
Regulator locus tag: SPy0853
Regulog: FruR - Streptococcaceae
Regulator type: Transcription factor
Regulation mode: repressor
Size: 3 genes in 1 operons
Method: comparative genomics reconstruction; positions are relative to the first gene's start codon

Regulated operons:
Operon fruR-fruB-fruA
  Sites: TGGTAGAATTTGATAGATTT at -123 (score 5.8); TGATAGATTTTGAAAGATTA at -113 (score 5.8); TGAAAGATTATGCTTGACTT at -103 (score 6)
  fruR (SPy0853): Fructose utilization transcriptional regulator FruR, DeoR family
  fruB (SPy0854): 1-phosphofructokinase (EC 2.7.1.56)
  fruA (SPy0855): Fructose-specific PTS, EIIABC component (EC 2.7.1.69)
